Regulon: ZraR regulon
Organism: Desulfovibrio vulgaris Hildenborough
Source: RegPrecise 3
Regulator type: Transcription factor
Regulation mode: activator
Size: 3 genes in 2 operons
Method: comparative genomics reconstruction; positions are relative to the first gene's start codon
Biological process: Zinc homeostasis
Effector: Zinc ion, (Zn2+)
Regulator family: Fis
Regulator locus tag: DVU3381
Regulog: ZraR - Desulfovibrionales

Regulated operons:
Operon zraS-zraR
  Sites: CGTATGAAAATGATACA at -414 (score 4.8); TGTATAAAAAATATACT at -382 (score 5); TGTATGAAAAATAGACA at -74 (score 5)
  zraS (DVU3382): Sensor protein of zinc sigma-54-dependent two-component system
  zraR (DVU3381): two component, sigma54 specific, transcriptional regulator, Fis family
Operon zraP
  Sites: AGTATATTTTTTATACA at -226 (score 5); TGTATCATTTTCATACG at -194 (score 4.8)
  zraP (DVU3384): Zinc resistance-associated protein
